MNXR169468: reaction in the MetaNetX namespace

Reaction: 11(S)-hydroxy-14(S),15(S)-epoxy-(5Z,8Z,12E)-eicosatrienoate + glutathione = (11S,15S)-dihydroxy-14(R)-S-glutathionyl-(5Z,8Z,12E)-eicosatrienoate
Mass and charge balanced.
Compounds:
- 11(S)-hydroxy-14(S),15(S)-epoxy-(5Z,8Z,12E)-eicosatrienoate (MNXM1103331; chebi:132201), C20H31O4, charge -1, SMILES CCCCC[C@@H]1O[C@H]1/C=C/[C@@H](O)C/C=C\C/C=C\CCCC(=O)[O-]
- glutathione (MNXM490899; chebi:57925), C10H16N3O6S, charge -1, SMILES [NH3+][C@@H](CCC(=O)N[C@@H](CS)C(=O)NCC(=O)[O-])C(=O)[O-]
- (11S,15S)-dihydroxy-14(R)-S-glutathionyl-(5Z,8Z,12E)-eicosatrienoate (MNXM730712; chebi:132200), C30H47N3O10S, charge -2, SMILES CCCCC[C@H](O)[C@@H](/C=C/[C@@H](O)C/C=C\C/C=C\CCCC(=O)[O-])SC[C@H](NC(=O)CC[C@H]([NH3+])C(=O)[O-])C(=O)NCC(=O)[O-]

The same reaction in each source database:
- Rhea 50260: 11(S)-hydroxy-14(S),15(S)-epoxy-(5Z,8Z,12E)-eicosatrienoate + glutathione = (11S,15S)-dihydroxy-14(R)-S-glutathionyl-(5Z,8Z,12E)-eicosatrienoate
